Causal activity model. Organism: Drosophila melanogaster.

1. pantothenate kinase activity, enabled by fbl [PMID 34582681]
   (R)-pantothenate (located in cytosol) => (R)-4'-phosphonatopantothenate(3-) [PMID 34582681]
   occurs in: cytoplasm [PMID 11238410]
   part of: coenzyme A biosynthetic process [PMID 20351285]

2. phosphopantothenate--cysteine ligase activity, enabled by Ppcs [PMID 34582681]
   (R)-4'-phosphonatopantothenate(3-) + L-cysteine zwitterion => N-[(R)-4-phosphonatopantothenoyl]-L-cysteinate(3-) [PMID 34582681]
   occurs in: cytoplasm [GO_REF:0000033]
   part of: coenzyme A biosynthetic process [GO_REF:0000024]

3. phosphopantothenoylcysteine decarboxylase activity, enabled by Ppcdc [GO_REF:0000024]
   N-[(R)-4-phosphonatopantothenoyl]-L-cysteinate(3-) => D-pantetheine 4'-phosphate(2-) [GO_REF:0000024]
   occurs in: cytosol [GO_REF:0000024]
   part of: coenzyme A biosynthetic process [PMID 26322826]

4. pantetheine-phosphate adenylyltransferase activity, enabled by Ppat-Dpck [GO_REF:0000024]
   D-pantetheine 4'-phosphate(2-) => 3'-dephospho-CoA(2-) [GO_REF:0000024]
   occurs in: cytosol [GO_REF:0000024]
   part of: coenzyme A biosynthetic process [PMID 26322826]

5. dephospho-CoA kinase activity, enabled by Ppcdc [GO_REF:0000024]
   3'-dephospho-CoA(2-) => coenzyme A(4-) [GO_REF:0000024]
   occurs in: cytosol [GO_REF:0000024]
   part of: coenzyme A biosynthetic process [PMID 26322826]

6. pantothenate transmembrane transporter activity, enabled by CG10444 [GO_REF:0000024]
   (R)-pantothenate (located in extracellular region) => (R)-pantothenate (located in cytosol) [GO_REF:0000024]
   occurs in: plasma membrane [GO_REF:0000024]

Gene products: CG10444, Ppat-Dpck, Ppcdc, Ppcs, fbl

Model: Coenzyme A biosynthesis (Dmel)